FUNDC2 (FUN14 domain containing 2)
Signalling relations curated in SPIKE. Organism: Homo sapiens.

- Upstream: MIR122 inhibits (-) FUNDC2. Luciferase activity assay [Tsai 2009, PMID 19296470]
- Interacts with: ARL15 (IP) [PMID 16169070]; ASCC2 (IP) [PMID 16169070]; TP53I3 (IP) [PMID 16169070]; NACA (IP) [PMID 16169070]; NSF (IP) [PMID 16169070]; USP13 (IP) [PMID 16169070]; SAT1 (IP) [PMID 16169070]; ITGB3BP (Y2H) [PMID 16169070, 17145710]; MRPL41 (Y2H) [PMID 16169070]; EIF6 (IP) [PMID 16169070]; RGS1 (IP) [PMID 16169070]